Category: 1-acylglycerophosphoethanolamine O-acyltransferases
Organism: Homo sapiens
Source: HGNC, mainclass

Members (2):
LPCAT4, MBOAT1